A biochemical reaction

## Equation
Progesterone + NADPH + H+ <=> 5beta-Pregnane-3,20-dione + NADP+

## Compounds
* NADPH (C00005, C21H30N7O17P3)
* NADP+ (C00006, C21H29N7O17P3)
* H+ (C00080, H)
* Progesterone (C00410, C21H30O2)
* 5beta-Pregnane-3,20-dione (C05479, C21H32O2)

## Substrate-product pairs
* NADPH / NADP+ (RC00001)
* Progesterone / 5beta-Pregnane-3,20-dione (RC00145)

## Pathways
* Steroid hormone biosynthesis (map00140)
* Metabolic pathways (map01100)

Name of this reaction: 3-oxo-5beta-steroid:NADP+ delta4-oxidoreductase
KEGG reaction R02219
Also called: 3-oxo-5beta-steroid: (acceptor) delta4-oxidoreductase

## Enzymes
* Delta4-3-oxosteroid 5beta-reductase (EC 1.3.1.3)
* 3-oxo-5beta-steroid 4-dehydrogenase (EC 1.3.99.6)

## Orthologs
* 3-oxo-5-beta-steroid 4-dehydrogenase (AKR1D1, K00251): human AKR1D1
